Cholate (cpd00526) in ModelSEED biochemistry

formula C24H39O5, charge -1, mass 407.0; SMILES C[C@H](CCC(=O)[O-])[C@H]1CC[C@H]2[C@@H]3[C@H](O)C[C@@H]4C[C@H](O)CC[C@]4(C)[C@H]3C[C@H](O)[C@]12C; InChIKey BHQCQFFYRZLCQQ-OELDTZBJSA-M

Synonyms: 3alpha,7alpha,12alpha-Trihydroxy-5beta-cholanate; 3alpha,7alpha,12alpha-Trihydroxy-5beta-cholanic acid; 3alpha,7alpha,12alpha-trihydroxy-5-beta-cholanoate; 3alpha,7alpha,12alpha-trihydroxy-5-beta-cholanoic acid; 3alpha,7alpha,12alpha-trihydroxy-5beta-cholan-24-oate; 3alpha,7alpha,12alpha-trihydroxy-5beta-cholanate; Cholic acid; cholic acid

KEGG C00695; MetaCyc CHOLATE; ChEBI 29747; BiGG cholate

Formed in:
- H2O + Taurocholate <=> Taurine + Cholate (rxn02015, EC 3.5.1.24)
- H2O + Glycocholate <=> Glycine + Cholate (rxn04068, EC 3.5.1.24)
- H2O + Choloyl-CoA => CoA + H+ + Cholate (rxn05049, EC 3.1.2.27)
- Choloyl-CoA => Cholate + Deoxycholoyl-CoA (rxn43170, EC 2.8.3.25)
- Cholate [outside] <=> Cholate [inside] (rxn47305)
- H2O [inside] + ATP [inside] + Cholate [inside] => ADP [inside] + Phosphate [inside] + H+ [inside] + Cholate [outside] (rxn52875)
- O2 + Chenodiol + reduced [NADPH--hemoprotein reductase] <=> H2O + H+ + Cholate + oxidized [NADPH--hemoprotein reductase] (rxn55927)
- H2O [inside] + ATP [inside] + GSH [inside] + Cholate [inside] <=> ADP [inside] + Phosphate [inside] + GSH [outside] + H+ [inside] + Cholate [outside] (rxn56081)
- H+ [outside] + Cholate [inside] <=> H+ [inside] + Cholate [outside] (rxn58667)
- O2 + Chenodiol + Reduced flavin <=> H2O + H+ + Cholate + Flavin (rxn58697)
- H+ [outside] + Cholate [outside] <=> H+ [inside] + Cholate [outside] (rxn60756)
Consumed in:
- NAD + Cholate <=> NADH + H+ + 3alpha,12alpha-Dihydroxy-7-oxo-5beta-cholanate (rxn02012, EC 1.1.1.159)
- NADP + Cholate <=> NADPH + H+ + 3alpha,7alpha-Dihydroxy-12-oxo-5beta-cholanate (rxn02013, EC 1.1.1.176)
- ATP + CoA + Cholate <=> PPi + AMP + Choloyl-CoA (rxn02014, EC 6.2.1.7)
- Cholate => H2O + 3alpha,12alpha-Dihydroxy-5beta-chol-6-enoate (rxn02016)
- Cholate + FADH2 => H2O + FAD + Deoxycholate (rxn04997, EC 1.17.99.5)
- NAD + Cholate <=> NADH + H+ + 3-dehydrocholate (rxn21854, EC 1.1.1.-)
- NADP + Cholate <=> NADPH + H+ + 3-dehydrocholate (rxn40732, EC 1.1.1.392)
- Cholate + lithocholoyl-CoA <=> Choloyl-CoA + Lithocholate (rxn43864)
- Cholate + UDP-D-galactopyranose <=> UDP + beta-D-galactosyl-cholate (rxn44028)
- NADP + Cholate <=> NADPH + H+ + 3alpha,12alpha-Dihydroxy-7-oxo-5beta-cholanate (rxn52638)
- Cholate + lithocholoyl-CoA <=> Choloyl-CoA + Lithocholate (rxn52806)
- Cholate + Deoxycholoyl-CoA <=> Choloyl-CoA + Deoxycholate (rxn52807)
- UDPglucuronate + Cholate <=> UDP + choloyl-24-O-(beta-D-glucuronate) (rxn53386)
- Cholate + allodeoxycholoyl-CoA <=> Choloyl-CoA + Allodeoxycholate (rxn53560)
- 3-phosphoadenylylsulfate + Cholate <=> Adenosine 3-5-bisphosphate + H+ + cholate 7-sulfate (rxn56343)
- Cholate + 7beta-hydroxy-3-oxochol-4-en-24-oyl-CoA <=> Choloyl-CoA + 7beta-hydroxy-3-oxochol-4-enate (rxn59441)
- Cholate + 7alpha-hydroxy-3-oxochol-4-en-24-oyl-CoA <=> Choloyl-CoA + 7alpha-hydroxy-3-oxochol-4-en-24-oate (rxn59776)
- Cholate + 3-oxo-delta4-cholyl-CoA <=> Choloyl-CoA + 7alpha,12alpha-Dihydroxy-3-oxochol-4-enoate (rxn59927)